Category: GRISCELLI SYNDROME, TYPE 3
Organism: Homo sapiens
Source: DisGeNet, disease

Members (2):
MLPH, MYO5A